NLGN1: innate immunity interactions
Curated in InnateDB. Organism: Homo sapiens.

NLGN1 physically interacts with GOPC (physical interaction). nuclear magnetic resonance, PMID 16882988